MNXR167250: reaction in the MetaNetX namespace

Reaction: (5Z,8Z,11Z,14Z)-eicosatetraenoyl-CoA (MNXM1104493) + a 1-acyl-sn-glycero-3-phospho-(1D-myo-inositol) (MNXM1370030) = a 1-acyl-2-(5Z,8Z,11Z,14Z-eicosatetraenoyl)-sn-glycero-3-phospho-(1D-myo-inositol) (MNXM146780) + CoA (MNXM727276)
Not balanced or not checked.

The same reaction in each source database:
- Rhea 37015: a 1-acyl-sn-glycero-3-phospho-(1D-myo-inositol) + (5Z,8Z,11Z,14Z)-eicosatetraenoyl-CoA = a 1-acyl-2-(5Z,8Z,11Z,14Z-eicosatetraenoyl)-sn-glycero-3-phospho-(1D-myo-inositol) + CoA
